GDNF (UniProtKB:P39905)
Organism: Homo sapiens
Type: Gene Ontology causal activity model

Activities:
1. activity of GDNF [PMID 26571399]
   is causally upstream of or within neural crest cell migration involved in autonomic nervous system development [PMID 26571399]

Gene products: GDNF